Reaction catalysed:
- 1-deoxy-11beta-hydroxypentalenate + NAD(+) = 1-deoxy-11-oxopentalenate + NADH + H(+)
Rhea reactions: 1-deoxy-11beta-hydroxypentalenate + NAD(+) = 1-deoxy-11-oxopentalenate + NADH + H(+) (RHEA:34559)
Pathways recorded on its proteins:
- Antibiotic biosynthesis; pentalenolactone biosynthesis (2)
- Antibiotic biosynthesis; neopentalenolactone biosynthesis (1)

Swiss-Prot proteins (3 in 3 organisms):
- Streptomyces arenae: pntF (E3VWI6)
- Streptomyces avermitilis (strain ATCC 31267 / DSM 46492 / JCM 5070 / NBRC 14893 / NCIMB 12804 / NRRL 8165 / MA-4680): ptlF (Q82IY9)
- Streptomyces exfoliatus (Streptomyces hydrogenans): penF (E3VWK2)

This is EC 1.1.1.340, 1-deoxy-11beta-hydroxypentalenate dehydrogenase.
Other names: 1-deoxy-11beta-hydroxypentalenic acid dehydrogenase
Class: Oxidoreductases (EC 1.-.-.-) > Acting on the CH-OH group of donors (EC 1.1.-.-) > With NAD(+) or NADP(+) as acceptor (EC 1.1.1.-)
Comments:
- Isolated from the bacterium Streptomyces avermitilis and present in many other Streptomyces species.
- Part of the pathway for pentalenolactone biosynthesis.
